Organism: Saccharomyces cerevisiae S288C
EC: 2.4.1.109
Location: Endoplasmic reticulum membrane; Multi-pass membrane protein
General function: Involved in mannosyltransferase activity
Specific function: Transfers mannose from Dol-P-mannose to Ser or Thr residues on proteins

Pathways:
O-Mannosyl glycan biosynthesis (ec00514)

Metabolites:
dolichyl D-mannosyl phosphate

Gene Ontology:
Component: cell part; membrane
Function: catalytic activity; transferase activity; transferase activity, transferring glycosyl groups; transferase activity, transferring hexosyl groups; mannosyltransferase activity
Process: macromolecule modification; protein modification process; protein amino acid glycosylation; protein amino acid O-linked glycosylation; metabolic process; macromolecule metabolic process

References:
PMID 9169867, PMID 16847258

Protein: Probable dolichyl-phosphate-mannose--protein mannosyltransferase 7 (PMT7, UniProt Q06644)